MNXR145681: MOPS transport via ABC system

Reaction: H(+) (MNXM1) [side 1] + ADP (MNXM40333) [side 1] + 3-(N-morpholino)propanesulfonate (MNXM734847) [side 1] + phosphate (MNXM9) [side 1] = ATP (MNXM3) [side 1] + 3-(N-morpholino)propanesulfonate (MNXM734847) [side 2] + H2O (WATER) [side 1]
Mass and charge balanced. Transport between compartments.
Compounds:
- H(+) (MNXM1; mnx:PROTON), H, charge 1, SMILES [H+]
- ADP (MNXM40333; chebi:456216), C10H12N5O10P2, charge -3, SMILES NC1=NC=NC2=C1N=CN2[C@@H]1O[C@H](COP(=O)([O-])OP(=O)([O-])[O-])[C@@H](O)[C@H]1O
- 3-(N-morpholino)propanesulfonate (MNXM734847; chebi:39075), C7H14NO4S, charge -1, SMILES O=S(=O)([O-])CCCN1CCOCC1
- phosphate (MNXM9; chebi:43474), HO4P, charge -2, SMILES [H]OP(=O)([O-])[O-]
- ATP (MNXM3; chebi:30616), C10H12N5O13P3, charge -4, SMILES NC1=NC=NC2=C1N=CN2[C@@H]1O[C@H](COP(=O)([O-])OP(=O)([O-])OP(=O)([O-])[O-])[C@@H](O)[C@H]1O
- H2O (WATER; mnx:WATER), H2O, charge 0, SMILES [H]O[H]

The same reaction in each source database:
- ModelSEED rxn05620 (MOPS transport via ABC system; MOPSabc): H2O [inside] + ATP [inside] + MOPS [outside] = ADP [inside] + Phosphate [inside] + H+ [inside] + MOPS [inside]
